Curcumin
Sus scrofa, Comparative Toxicogenomics Database, MeSH D003474

Interactions in context:
- Curcumin inhibits the reaction [maleic acid results in decreased activity of ACO2 protein] (PMID 25119790)

Effects on cell and tissue processes:
- Curcumin results in decreased alpha-amylase activity, in Pancreas (PMID 28724199)
- Curcumin inhibits the reaction [maleic acid results in increased positive regulation of reactive oxygen species biosynthetic process], in Kidney, LLC-PK1 Cells (PMID 25119790)
- Curcumin inhibits the reaction [maleic acid affects regulation of aconitate hydratase activity], in Kidney, LLC-PK1 Cells, Mitochondria (PMID 25119790)
- Curcumin inhibits the reaction [maleic acid affects regulation of aerobic respiration], in Kidney, LLC-PK1 Cells, Mitochondria (PMID 25119790)
